Regulator: TRIM21
Type: protein
Organism: Homo sapiens
Identifier: P19474
Protein name: E3 ubiquitin-protein ligase TRIM21

Targets:
1. TRIM21 up-regulates the quantity of TRIM5 by monoubiquitination. PMID 18312418
2. TRIM21 down-regulates the quantity of DDX41 by ubiquitination. PMID 23222971
3. TRIM21 destabilizes FASN by ubiquitination. PMID 27758890
4. TRIM21 down-regulates GMPS by ubiquitination. PMID 24462112
5. TRIM21 destabilizes IRF7 by ubiquitination. PMID 20668674
6. TRIM21 down-regulates the quantity of IRF8 by ubiquitination. PMID 28592884
7. TRIM21 down-regulates the quantity of SHMT2 by ubiquitination. PMID 30367038
8. TRIM21 down-regulates the activity of SQSTM1 by ubiquitination at Lys7. PMID 26942676